Reaction: (3S)-1,2-diazinane-3-carboxylate (MNXM1373026) + H(+) (MNXM1) + H2O (WATER) = N(5)-hydroxy-L-ornithine (MNXM6354)
Mass and charge balanced.
Compounds:
- (3S)-1,2-diazinane-3-carboxylate (MNXM1373026; chebi:180656), C5H9N2O2, charge -1, SMILES O=C([O-])[C@@H]1CCCNN1
- H(+) (MNXM1; mnx:PROTON), H, charge 1, SMILES [H+]
- H2O (WATER; mnx:WATER), H2O, charge 0, SMILES [H]O[H]
- N(5)-hydroxy-L-ornithine (MNXM6354; chebi:78275), C5H12N2O3, charge 0, SMILES [NH3+][C@@H](CCCNO)C(=O)[O-]

The same reaction in each source database:
- KEGG: N5-Hydroxy-L-ornithine <=> (3S)-1,2-Diazinane-3-carboxylate + H2O
- MetaCyc: N5-hydroxy-L-ornithine => (3S)-diazinane-3-carboxylate + H2O + H+
- Rhea: N(5)-hydroxy-L-ornithine = (3S)-1,2-diazinane-3-carboxylate + H2O + H(+)

Names: (3S)-1,2-diazinane-3-carboxylate hydrolase (N5-hydroxy-L-ornithine-forming); L-piperazate synthase
EC numbers: 4.8.1.1 (L-piperazate synthase)
Source identifiers: KEGG R12913, MetaCyc RXN-22541, Rhea 68568
MetaNetX MNXR201122
